Organism: Homo sapiens

Complexes listed under this subunit:
1. [this subunit], DNMT3A [PDB; PDB:3svm]
2. [this subunit] x2 [PDB; PDB:3lwe, PDB:8qfb, PDB:6v2s]

Subunit: MPHOSPH8